A compound

Properties
* Formula: C15H22O
* Exact mass: 218.1671
* Mol weight: 218.33

Reactions
* Germacra-1(10),4,11(13)-trien-12-ol + [Reduced NADPH---hemoprotein reductase] + Oxygen <=> this compound + [Oxidized NADPH---hemoprotein reductase] + 2 H2O (R12129, EC 1.14.14.95)
* this compound + [Reduced NADPH---hemoprotein reductase] + Oxygen <=> Germacrene A acid + [Oxidized NADPH---hemoprotein reductase] + H2O (R12130, EC 1.14.14.95)

Classification
* Phytochemical compounds > Terpenoids > Sesquiterpenoids (C15) > Germacrenes

Name of this compound: Germacra-1(10),4,11(13)-trien-12-al
KEGG compound C19677

Cross-references
* PubChem: 135626145
